Relations of Homo sapiens RPL27A in Comparative Toxicogenomics Database, through Pathway Commons
This database curates links between chemicals and genes. Its gene-to-gene pairs are inferred by rule, often only because both genes are linked to the same chemical, so the cited papers may not show a direct effect.

RPL27A has its expression controlled by FGF2 [PMID 37664457]; NOG [PMID 27188386].
RPL27A has its state changed by AQP7 [PMID 11972053, 32406909]; AQP9 [PMID 11972053, 19341753, 32406909]; AS3MT [PMID 28537708, 32406909]; CTSL [PMID 23968587, 32406909]; GSTO1 [PMID 16930657, 32406909]; OGA; PNP [PMID 12928150, 19248796, 32406909]; SLCO1B1 [PMID 16479312, 32406909].
RPL27A is affected by (-)-epigallocatechin 3-gallate [PMID 22079256, 31195006]; 1-chloro-2,4-dinitrobenzene [PMID 17374397]; 17beta-estradiol [PMID 17404688]; 2,3,7,8-tetrachlorodibenzodioxine [PMID 19465110, 20106945, 21632981, 32109520]; 4,4'-sulfonyldiphenol [PMID 34186270]; 4-(ethoxymethylene)-2-phenyloxazol-5-one [PMID 17374397]; Bisphenol B [PMID 34186270]; CGP 52608 [PMID 28238834]; N(alpha)-methyl-L-tryptophan [PMID 31054353]; acrolein [PMID 32699268]; alpha-pinene [PMID 32699268]; aristolochic acid A [PMID 33212167]; arsenite(3-) [PMID 32406909]; benzo[a]pyrene [PMID 19770486, 20106945, 21632981]; benzo[a]pyrene diol epoxide I [PMID 19150397, 20018196]; bis(2-chloroethyl) sulfide [PMID 12884408]; bisphenol A [PMID 22576693, 25181051, 26063408, 29275510, 30816183, 32145629 and 4 more]; caffeine [PMID 31195006, 35688186]; chloropicrin [PMID 26352163]; chromium(6+) [PMID 30690063]; cobalt dichloride [PMID 19376846]; cyclosporin A [PMID 25562108, 27989131]; deoxynivalenol [PMID 24247028]; diuron [PMID 35967413]; dorsomorphin [PMID 27188386].
RPL27A is affected by enzyme inhibitor [PMID 23301498]; eugenol [PMID 17374397]; hydrogen peroxide [PMID 23410634]; ivermectin [PMID 32959892]; melphalan [PMID 22363485]; menadione [PMID 23410634]; ozone [PMID 32699268]; perfluorooctanoic acid [PMID 26879310]; phenylmercury acetate [PMID 26272509, 27188386]; potassium chromate [PMID 22079256, 22714537]; progesterone [PMID 17404688]; quercetin [PMID 21632981]; ribonucleotide; rotenone [PMID 29955902]; silicon dioxide [PMID 25895662]; sodium arsenite [PMID 30528433]; tert-butyl hydroperoxide [PMID 23410634]; thapsigargin [PMID 24247028]; valproic acid [PMID 17963808, 23179753, 25979313]; volatile organic compound [PMID 32699268].
RPL27A is in a complex with G3BP1; RORA.